transcription factor SOX2 (SOX group B)
KEGG ortholog K16796
Symbol: SOX2

Pathways:
* Hippo signaling pathway (map04390)
* Signaling pathways regulating pluripotency of stem cells (map04550)

Diseases:
* Septo-optic dysplasia (H00544)
* Microphthalmia, syndromic (H02170)

Functional classification:
* KEGG Orthology (KO) > Brite Hierarchies > Protein families: genetic information processing > Transcription factors
* Transcription factors > Eukaryotic type > beta-Scaffold factors with minor groove contacts > HMG SOX

Genes in model organisms:
* Homo sapiens (human): SOX2
* Mus musculus (house mouse): Sox2
* Caenorhabditis elegans (nematode): sox-2
* Rattus norvegicus (rat): Sox2
* Danio rerio (zebrafish): sox19a, sox2, sox19b

References:
* Okuda Y et al. Comparative genomic and expression analysis of group B1 sox genes in zebrafish indicates their diversification during vertebrate evolution. Dev Dyn 235:811-25 (2006) doi:10.1002/dvdy.20678
* Avilion AA et al. Multipotent cell lineages in early mouse development depend on SOX2 function. Genes Dev 17:126-40 (2003) doi:10.1101/gad.224503
* Takahashi K et al. Induction of pluripotent stem cells from adult human fibroblasts by defined factors. Cell 131:861-72 (2007) doi:10.1016/j.cell.2007.11.019
